Upon infection with HIV, the virus infiltrates cluster differentiation positive (CD4+) T-lymphocytes and induce pro-inflammatory intracellular micro-environment marked by increased ILB
Endothelial dysfunction and cardiovascular diseases in people living with HIV on specific highly active antiretroviral therapy regimen: A systematic review of clinical studies. Haskly Mokoena, et al. Atheroscler Plus. 2024 Mar;55(NA). PMC10876676, F2

Upon infection with HIV, the virus infiltrates cluster differentiation positive (CD4+) T-lymphocytes and induce pro-inflammatory intracellular micro-environment marked by increased IL-β. The CD4+ T-lymphocytes undergo pyroptosis showering adjacent uninfected immune cell (including CD4+ T-lymphocytes) with IL-1β and new viral cells. Interleukin-1β activates M1 macrophages to secrete pro-inflammatory cytokines (IL-6, IL-8, and TNF-α) and neutrophils to release myeloperoxidase (MPO). The increased release of pro-inflammatory cytokines stimulates hepatocytes to release the acute phase response proteins serum amyloid A and C-reactive proteins, while elevated levels of MPO promotes the formation of reactive oxygen species (ROS). pro-inflammatory cytokines (IL-6, IL-8, and TNF-α), MPO, and the cute phase response proteins induces endothelial activation marked by elevated serum levels of VCAM-1, ICAM-1, P-selectin, and endothelial ROS. Sustained secretion of pro-inflammatory cytokines (IL-6, IL-8, and TNF-α), MPO, acute phase response proteins, and ROS overpowers the anti-inflammatory response pathway by M2 macrophages preceding chronic inflammation and endothelial dysfunction (Created with BioRender.com)

Text mining of the figure suggests these Homo sapiens genes: CD4, MPO, CRP, VCAM1, ICAM1
